Menthol
Oreochromis niloticus, Comparative Toxicogenomics Database, MeSH D008610

Menthol results in increased expression of mRNA:
- IL-8 (PMID 32371257)

Interactions in context:
- Menthol inhibits the reaction [Chlorpyrifos results in increased expression of CASP3A mRNA] (PMID 32371257)
- Menthol promotes the reaction [Chlorpyrifos results in increased expression of IFNE mRNA] (PMID 32371257)
- Chlorpyrifos promotes the reaction [Menthol results in increased expression of IL-8 mRNA] (PMID 32371257)

Effects on cell and tissue processes:
- Menthol results in decreased creatinine metabolic process, in Serum (PMID 32371257)
- [Menthol results in decreased creatinine metabolic process] which results in decreased abundance of Creatinine, in Serum (PMID 32371257)
- Menthol affects hemoglobin metabolic process, in Blood (PMID 32371257)
- [Menthol affects hemoglobin metabolic process] which results in decreased abundance of Bilirubin, in Serum (PMID 32371257)
- Menthol inhibits the reaction [Chlorpyrifos results in increased negative regulation of lysozyme activity], in Serum (PMID 32371257)
- Chlorpyrifos inhibits the reaction [Menthol results in increased positive regulation of lysozyme activity], in Serum (PMID 32371257)
- Menthol results in increased positive regulation of lysozyme activity, in Serum (PMID 32371257)
- Menthol results in increased positive regulation of phagocytosis, in Leukocytes (PMID 32371257)
- Chlorpyrifos inhibits the reaction [Menthol results in increased positive regulation of protein secretion], in Serum (PMID 32371257)
- Menthol results in increased positive regulation of protein secretion, in Serum (PMID 32371257)
- Menthol inhibits the reaction [Chlorpyrifos results in decreased urate metabolic process], in Blood (PMID 32371257)
- Menthol inhibits the reaction [[Chlorpyrifos results in decreased urate metabolic process] which results in increased abundance of Urea], in Blood (PMID 32371257)
- Menthol results in decreased urate metabolic process, in Serum (PMID 32371257)
- [Menthol results in decreased urate metabolic process] which results in decreased abundance of Urea, in Serum (PMID 32371257)
